2,4-xylenol degradation to protocatechuate

Organisms with evidence: Pseudomonas putida
Source: MetaCyc
The source copy stores no step order; order and directions below are inferred from shared metabolites.

Reactions in order:
1. 2,4-xylenol + H2O + an oxidized unknown electron carrier => 4-hydroxy-3-methylbenzyl alcohol + a reduced unknown electron carrier (RXN-16967)
   enzyme: 2,4-xylenol methylhydroxylase [Pseudomonas putida], encoded by pchF (P09788) + pchC (P09787); cofactors: FAD
2. 4-hydroxy-3-methylbenzyl alcohol + an oxidized unknown electron carrier => 4-hydroxy-3-methylbenzaldehyde + a reduced unknown electron carrier (RXN-16968)
   enzyme: 4-hydroxy-3-methylbenzyl alcohol dehydrogenase [Pseudomonas putida], encoded by pchF (P09788) + pchC (P09787); cofactors: FAD
3. 4-hydroxy-3-methylbenzaldehyde + NADP+ + H2O => 4-hydroxy-3-methylbenzoate + NADPH + 2 H+ (EC 1.2.1.96; RXN-16970)
   enzyme: 4-hydroxy-3-methylbenzaldehyde dehydrogenase [Pseudomonas putida], encoded by pchA (Q59702)
4. 4-hydroxy-3-methylbenzoate + oxygen + NADPH + H+ => 4-hydroxy-3-(hydroxymethyl)-benzoate + NADP+ + H2O (EC 1.14.13.M11; RXN-16971)
   enzyme: 4-hydroxy-3-methylbenzoate monooxygenase, gene not recorded
5. 4-hydroxy-3-(hydroxymethyl)-benzoate + an oxidized unknown electron carrier => 3-formyl-4-hydroxybenzoate + a reduced unknown electron carrier (EC 1.1.-.-; RXN-16972)
   no enzyme is linked to this step in the database
6. 3-formyl-4-hydroxybenzoate + NAD+ + H2O => 4-hydroxyisophthalate + NADH + 2 H+ (EC 1.2.1.-; RXN-16973)
   no enzyme is linked to this step in the database
7. 4-hydroxyisophthalate + oxygen + NADPH + 2 H+ => protocatechuate + CO2 + NADP+ + H2O (EC 1.14.13.-; RXN-16974)
   enzyme: 4-hydroxyisophthalate monooxygenase, gene not recorded (protein 4-hydroxyisophthalate monooxygenase monomer); cofactors: FAD

Genes (3): pchF, pchC, pchA

Identifier: PWY-7703
Pathway class: Toluene Degradation
Expected taxonomic range: Pseudomonadota
